Chlorophyll
Rattus norvegicus, Comparative Toxicogenomics Database, MeSH D002734

Chlorophyll results in increased expression of protein:
- Got1 (PMID 30847814)

Chlorophyll results in increased activity of protein:
- Gpt (PMID 29981020)

Effects on cell and tissue processes:
- Chlorophyll results in increased alkaline phosphatase activity, in Serum (PMID 29981020)
- Chlorophyll affects creatinine metabolic process, in Serum (PMID 29981020)
- [Chlorophyll affects creatinine metabolic process] which results in increased abundance of Creatinine, in Serum (PMID 29981020)
- Chlorophyll results in increased DNA catabolic process, endonucleolytic, in Liver (PMID 29981020)
- Chlorophyll results in increased DNA catabolic process, endonucleolytic, in Kidney (PMID 29981020)
- Chlorophyll results in increased L-alanine:2-oxoglutarate aminotransferase activity, in Serum (PMID 29981020)
- [Chlorophyll results in increased L-alanine:2-oxoglutarate aminotransferase activity] which results in increased activity of GPT protein, in Serum (PMID 29981020)
- Chlorophyll results in increased L-aspartate:2-oxoglutarate aminotransferase activity, in Serum (PMID 29981020)
- Chlorophyll results in increased leukocyte migration involved in inflammatory response, in Liver (PMID 29981020)
- Chlorophyll results in increased leukocyte proliferation, in Lymphocytes (PMID 29981020)
- Chlorophyll results in increased leukocyte proliferation, in Granulocytes (PMID 29981020)
- Chlorophyll results in increased necrotic cell death, in Liver (PMID 29981020)
- Chlorophyll results in increased necrotic cell death, in Kidney (PMID 29981020)
